MNXR169006: reaction in the MetaNetX namespace

Reaction: (2R)-hydroxybutanoyl-CoA (MNXM1108480) = (2E)-butenoyl-CoA (MNXM1363936) + H2O (WATER)
Mass and charge balanced.
Compounds:
- (2R)-hydroxybutanoyl-CoA (MNXM1108480; chebi:87474), C25H38N7O18P3S, charge -4, SMILES CC[C@@H](O)C(=O)SCCNC(=O)CCNC(=O)[C@H](O)C(C)(C)COP(=O)([O-])OP(=O)([O-])OC[C@H]1O[C@@H](N2C=NC3=C2N=CN=C3N)[C@H](O)[C@@H]1OP(=O)([O-])[O-]
- (2E)-butenoyl-CoA (MNXM1363936; chebi:57332), C25H36N7O17P3S, charge -4, SMILES C/C=C/C(=O)SCCNC(=O)CCNC(=O)[C@H](O)C(C)(C)COP(=O)([O-])OP(=O)([O-])OC[C@H]1O[C@@H](N2C=NC3=C2N=CN=C3N)[C@H](O)[C@@H]1OP(=O)([O-])[O-]
- H2O (WATER; mnx:WATER), H2O, charge 0, SMILES [H]O[H]

The same reaction in each source database:
- Rhea 47176: (2R)-hydroxybutanoyl-CoA = (2E)-butenoyl-CoA + H2O
